Reaction: 1-20:5(5Z,8Z,11Z,14Z,17Z)-2-lysophosphatidylcholine (MNXM1091654) + octadecanoyl-CoA (MNXM1104352) = Phosphatidylcholine(20:5(5Z,8Z,11Z,14Z,17Z)/18:0) (MNXM1093797) + CoA (MNXM727276)
Not balanced or not checked.

The same reaction in each source database:
- BiGG: Coenzyme A + Phosphatidylcholine(20:5(5Z,8Z,11Z,14Z,17Z)/18:0) = Octadecanoyl-coa + 1-20:5(5Z,8Z,11Z,14Z,17Z)-2-lysophosphatidylcholine

Names: 2-lysophosphatidylcholine O-acyl transferase (20:5(5Z,8Z,11Z,14Z,17Z)/18:0)

Source identifiers: BiGG LPCAT_EPA_STC_sn2_c
MetaNetX MNXR159256
